Class: enzyme

Ligands:
- compound 2 [PMID: 11934595] (inhibitor, inhibition; pIC50 6.7; human; PMID 11934595)

Target: bone morphogenetic protein 1
Family: M12: Astacin/Adamalysin
Genes: human BMP1; mouse Bmp1; rat Bmp1